Ortholog: Alphabaculovirus primase-associated factor LEF-2
KEGG ortholog K21244
Symbol: LEF-2

Functional classification
  KEGG Orthology (KO) > Brite Hierarchies > Viral protein families > Viral proteins
  Viral proteins > dsDNA viruses > Autographa californica nuclear polyhedrosis virus

References
  Passarelli AL and Miller LK. Three baculovirus genes involved in late and very late gene expression: ie-1, ie-n, and lef-2. J Virol 67:2149-58 (1993) PMID:8445724
  Wu CP et al. Autographa californica multiple nucleopolyhedrovirus LEF-2 is a capsid protein required for amplification but not initiation of viral DNA replication. J Virol 84:5015-24 (2010) doi:10.1128/JVI.02423-09
